Glutamine-synthases (cpd27178) in ModelSEED biochemistry

MetaCyc Glutamine-synthases

Formed in:
- H2O + Adenylyl-glutamine-synthases <=> AMP + Glutamine-synthases (rxn17863, EC 3.1.4.15)
- Phosphate + Adenylyl-glutamine-synthases <=> ADP + Glutamine-synthases (rxn19875)
Consumed in:
- ATP + Glutamine-synthases <=> PPi + Adenylyl-glutamine-synthases (rxn19873, EC 2.7.7.42)